Lyset, Dpagt1 mouse PMID:36074821
Organism: Mus musculus
Type: Gene Ontology causal activity model
Gene products: Dpagt1, Lyset

Activities:
1. activity of Lyset [mutant phenotype: PMID 36074821]
   is causally upstream of or within response to virus [mutant phenotype: PMID 36074821]
2. activity of Lyset [mutant phenotype: PMID 36074821]
   is causally upstream of or within regulation of catalytic activity [mutant phenotype: PMID 36074821]
3. protein binding, enabled by Dpagt1 [physical interaction: PMID 36074821]
   occurs in: Golgi apparatus [PMID 36074821]
4. activity of Lyset [mutant phenotype: PMID 36074821]
   is causally upstream of or within protein targeting to lysosome [mutant phenotype: PMID 36074821]
5. protein binding, enabled by Lyset [physical interaction: PMID 36074821]
   occurs in: Golgi apparatus [PMID 36074821]
6. activity of Lyset [mutant phenotype: PMID 36074821]
   is causally upstream of or within regulation of protein stability [mutant phenotype: PMID 36074821]
7. activity of Lyset [mutant phenotype: PMID 36074821]
   is causally upstream of or within protein catabolic process [mutant phenotype: PMID 36074821]
8. activity of Lyset [mutant phenotype: PMID 36074821]
   is causally upstream of or within lysosome organization [mutant phenotype: PMID 36074821]
9. activity of Lyset [mutant phenotype: PMID 36074821]
   is causally upstream of or within intracellular transport [mutant phenotype: PMID 36074821]